Organism: Homo sapiens

Regulation collected from pathway and interaction resources:
1. hsa-miR-545-3p targets the mRNA of [this gene product] [miRTarBase; PMID 38511057]

Intercellular roles and location: intracellular

Target: UBFD1
Identifier: O14562
Protein name: Ubiquitin domain-containing protein UBFD1